3-oxo-(8Z,11Z,14Z)-eicosatrienoyl-CoA + CoA = (6Z,9Z,12Z)-octadecatrienoyl-CoA + acetyl-CoA
Rhea reaction RHEA:84903

Left side:
- 3-oxo-(8Z,11Z,14Z)-eicosatrienoyl-CoA [(8Z,11Z,14Z)-3-oxoicosa-8,11,14-trienoyl-CoA(4−)]: CHEBI:71481; formula C41H62N7O18P3S, charge -4; SMILES CCCCC/C=C\C/C=C\C/C=C\CCCCC(=O)CC(=O)SCCNC(=O)CCNC(=O)[C@H](O)C(C)(C)COP(=O)([O-])OP(=O)([O-])OC[C@H]1O[C@@H](n2cnc3c(N)ncnc32)[C@H](O)[C@@H]1OP(=O)([O-])[O-]
- CoA [coenzyme A(4−)]: CHEBI:57287; formula C21H32N7O16P3S, charge -4; SMILES CC(C)(COP(=O)([O-])OP(=O)([O-])OC[C@H]1O[C@@H](n2cnc3c(N)ncnc32)[C@H](O)[C@@H]1OP(=O)([O-])[O-])[C@@H](O)C(=O)NCCC(=O)NCCS
Right side:
- (6Z,9Z,12Z)-octadecatrienoyl-CoA [γ-linolenoyl-CoA(4−)]: CHEBI:57363; formula C39H60N7O17P3S, charge -4; SMILES CCCCC/C=C\C/C=C\C/C=C\CCCCC(=O)SCCNC(=O)CCNC(=O)[C@H](O)C(C)(C)COP(=O)([O-])OP(=O)([O-])OC[C@H]1O[C@@H](n2cnc3c(N)ncnc32)[C@H](O)[C@@H]1OP(=O)([O-])[O-]
- acetyl-CoA [acetyl-CoA(4−)]: CHEBI:57288; formula C23H34N7O17P3S, charge -4; SMILES CC(=O)SCCNC(=O)CCNC(=O)[C@H](O)C(C)(C)COP(=O)([O-])OP(=O)([O-])OC[C@H]1O[C@@H](n2cnc3c(N)ncnc32)[C@H](O)[C@@H]1OP(=O)([O-])[O-]
Reaction SMILES (left to right): CCCCC/C=C\C/C=C\C/C=C\CCCCC(=O)CC(=O)SCCNC(=O)CCNC(=O)[C@H](O)C(C)(C)COP(=O)([O-])OP(=O)([O-])OC[C@H]1O[C@@H](N2C=NC3=C2N=CN=C3N)[C@H](O)[C@@H]1OP(=O)([O-])[O-].CC(C)(COP(=O)([O-])OP(=O)([O-])OC[C@H]1O[C@@H](N2C=NC3=C2N=CN=C3N)[C@H](O)[C@@H]1OP(=O)([O-])[O-])[C@@H](O)C(=O)NCCC(=O)NCCS>>CCCCC/C=C\C/C=C\C/C=C\CCCCC(=O)SCCNC(=O)CCNC(=O)[C@H](O)C(C)(C)COP(=O)([O-])OP(=O)([O-])OC[C@H]1O[C@@H](N2C=NC3=C2N=CN=C3N)[C@H](O)[C@@H]1OP(=O)([O-])[O-].CC(=O)SCCNC(=O)CCNC(=O)[C@H](O)C(C)(C)COP(=O)([O-])OP(=O)([O-])OC[C@H]1O[C@@H](N2C=NC3=C2N=CN=C3N)[C@H](O)[C@@H]1OP(=O)([O-])[O-]
Status: preliminary, chemically balanced.
Comment: Inferred from experimental evidence in parent RHEA:78899.
Specific form of: a long-chain fatty acyl-CoA + acetyl-CoA = a long-chain 3-oxo-fatty acyl-CoA + CoA (RHEA:78899)

Enzymes curated in Swiss-Prot (5 proteins, 3 organisms):
- Homo sapiens (Human): ACAA1, 3-ketoacyl-CoA thiolase, peroxisomal (P09110; physiological direction left-to-right; curator inference; PMID:2882519)
- Mus musculus (Mouse): Acaa1b, 3-ketoacyl-CoA thiolase B, peroxisomal (Q8VCH0; physiological direction left-to-right; by similarity); Acaa1a, 3-ketoacyl-CoA thiolase A, peroxisomal (Q921H8; physiological direction left-to-right; by similarity)
- Rattus norvegicus (Rat): Acaa1b, 3-ketoacyl-CoA thiolase B, peroxisomal (P07871; physiological direction left-to-right; by similarity); Acaa1a, 3-ketoacyl-CoA thiolase A, peroxisomal (P21775; physiological direction left-to-right; by similarity)

Literature: PMID:35951481
